Fatty acid biosynthesis in Scheffersomyces stipitis (strain ATCC 58785 / CBS 6054 / NBRC 10063 / NRRL Y-11545) (Yeast) (Pichia stipitis)

Class: Lipid metabolism

Member: Very-long-chain 3-oxoacyl-CoA reductase, gene PICST_79198, UniProt A3LXZ3, EC 1.1.1.330
  a very-long-chain (3R)-3-hydroxyacyl-CoA + NADP(+) = a very-long-chain 3-oxoacyl-CoA + NADPH + H(+) [RHEA:48680]
  Location: Endoplasmic reticulum membrane; Single-pass membrane protein
  Function: Component of the microsomal membrane bound fatty acid elongation system, which produces the 26-carbon very long-chain fatty acids (VLCFA) from palmitate. Catalyzes the reduction of the 3-ketoacyl-CoA intermediate that is formed in each cycle of fatty acid elongation. VLCFAs serve as precursors for ceramide and sphingolipids.
  Evidence for the pathway: by similarity
